Mitochondria-associated endoplasmic reticulum (ER) membrane (MAM) regulates cellular calcium homeostasis and insulin signaling
The Molecular Mechanisms Underlying Mitochondria-Associated Endoplasmic Reticulum Membrane-Induced Insulin Resistance. Han Cheng, et al. Front Endocrinol (Lausanne). 2020;11:592129. PMC7719781, F2

The mitochondria-associated endoplasmic reticulum (ER) membrane (MAM) regulates cellular calcium homeostasis and insulin signaling. The complex comprising PI3R, GRP75, and VDAC is the key mediator of Ca2+ transport from the ER to mitochondria. Ca2+ is an important second messenger that regulates various cellular processes. First, Ca2+ is required for mitochondrial ATP production. Second, during fasting, elevated Ca2+ release from the ER through IP3R and RyR can induce gluconeogenic gene expression via the CRCT2/PGC1α pathway. Third, the G protein/IP3/IP3R pathway can regulate GLUT4–plasma membrane fusion by modulating Ca2+ levels. Conversely, insulin signaling can also promote cellular Ca2+ influx by activating transient receptor potential channels (TRPCs).
